Reaction: Glycerate 3-phosphate + ATP <-> Glycerate 1,3-bisphosphate + ADP (SABIO-RK) (part 3 of 3)

Trypanosoma brucei: phosphoglycerate kinase (EC 2.7.2.3), P07377, P08893. Source: The phosphoglycerate kinases from Trypanosoma brucei. A comparison of the glycosomal and the cytosolic isoenzymes and their sensitivity towards suramin (PMID 3830152).
  - Glycerate 3-phosphate + ATP => ADP + Glycerate 1,3-bisphosphate; rate law Random Bi Bi; pH 7.6, 25 °C; Km(ATP) 0.00117 ± 0.00063 M, Km(Glycerate 3-phosphate) 0.00532 ± 0.00139 M, Km(ATP) 0.00046 ± 0.00024 M, Km(Glycerate 3-phosphate) 0.00204 ± 0.00032 M
Ustilago maydis: phosphoglycerate kinase (EC 2.7.2.3), UMAG_04871 (A0A0D1DSH4). Source: Glycolysis in Ustilago maydis (PMID 18803552).
  - Glycerate 1,3-bisphosphate + ADP => ATP + Glycerate 3-phosphate; Vmax 0.0005167 ± 3.333e-05 mol s^-1 g^-1, concentration(Glycerate 1,3-bisphosphate) 0.003 M, concentration(ADP) 0.001 M
  - ADP + Glycerate 1,3-bisphosphate => Glycerate 3-phosphate + ATP; concentration(ADP) 0.001 M, Vmax 0.0002167 ± 6.667e-05 mol s^-1 g^-1, Vmax 0.0004167 mol s^-1 g^-1, Vmax 0.0004 ± 0.0001 mol s^-1 g^-1, concentration(Glycerate 1,3-bisphosphate) 0.003 M, Vmax 0.0006167 mol s^-1 g^-1
Zymomonas mobilis: phosphoglycerate kinase (EC 2.7.2.3).
  - Glycerate 3-phosphate + ATP => Glycerate 1,3-bisphosphate + ADP; rate law Michaelis-Menten; pH 6.5, 25 °C; kcat 450 s^-1, concentration(Glycerate 3-phosphate) 0.005 M